L-Cysteine hydrochloride monohydrate (cpd30675) in ModelSEED biochemistry

Formed in:
- L-Cysteine hydrochloride monohydrate [inside] <=> L-Cysteine hydrochloride monohydrate [outside] (rxn39186)